# RFK
Organism: Homo sapiens
Identifier: Q969G6
Protein name: Riboflavin kinase

Regulation collected from pathway and interaction resources:
1. Binding partners, no direction known: DNAJB9 [HPRD, SPIKE; PMID 16169070]; RAB1A [HPRD, SPIKE; PMID 16169070]; TNFRSF1A [DIP, NetPath; PMID 19641494]

Intercellular roles and location: intracellular
NetPath pathways: Tumor necrosis factor (TNF) alpha